FTR1 (SGD:S000000947)
Organism: Saccharomyces cerevisiae S288C
Type: Gene Ontology causal activity model

Annotated activities:
- FTR1 has iron ion transmembrane transporter activity [PMID 8599111]
- FTR1 acts in arsenate ion transmembrane transport [PMID 23295455]
- FTR1 acts in iron ion transmembrane transport [PMID 8599111]
Other statements:
- FTR1 (contributes to iron ion transmembrane transporter activity) [PMID 16700543]
- FTR1 (located in plasma membrane) [PMID 10748025]
- FTR1 (part of high-affinity iron permease complex) [PMID 16522632]